Valine, leucine and isoleucine degradation in Acinetobacter baumannii ATCC 17978
Subsystem of iACB23LX: Novel high-quality model of A. baumannii ATCC 17978 (BioModels MODEL2309120001), a genome-scale metabolic model of Acinetobacter baumannii ATCC 17978. It holds 15 reactions and 27 genes.

1. 3-hydroxyacyl-CoA dehydratase (3-hydroxyisobutyryl-CoA) (mitochondria) (ECOAH12), EC 4.2.1.17
   2-Methylprop-2-enoyl-CoA + H2O → (S)-3-Hydroxyisobutyryl-CoA  (cytosol)
   Genes: YP_001083195.1 or YP_001083196.1 or YP_001083628.1 or YP_001083975.1 or YP_001084143.1 or YP_001084371.1 or YP_001084372.1 or YP_001084404.1 or YP_001084597.1 or YP_001085567.1 or YP_001086009.1
   Rhea 31175, 31176; KEGG R04224; MetaNetX MNXR138263

2. 3-hydroxyisobutyryl-CoA hydrolase (3HBCOAHL), EC 3.1.2.4
   (S)-3-Hydroxyisobutyryl-CoA + H2O → 3-Hydroxy-2-methylpropanoate + CoA + H+  (cytosol)
   KEGG R05064; MetaNetX MNXR137943

3. 2 Methylprop 2 enoyl CoA  2 Methylbut 2 enoyl CoA (ECOAH9ir), EC 4.2.1.17
   Trans-2-Methylbut-2-enoyl-CoA + H2O → (S)-3-Hydroxy-2-methylbutyryl-CoA  (cytosol)
   Genes: YP_001083195.1 or YP_001083196.1 or YP_001083628.1 or YP_001083975.1 or YP_001084143.1 or YP_001084371.1 or YP_001084372.1 or YP_001084404.1 or YP_001084597.1 or YP_001085567.1 or YP_001086009.1
   Rhea 31119, 31120; KEGG R04204; MetaNetX MNXR97894

4. 3 hydroxyacyl CoA dehydrogenase  2 Methylacetoacetyl CoA (HACD9), EC 1.1.1.178, 1.1.1.35
   (S)-3-Hydroxy-2-methylbutyryl-CoA + NAD+ ⇌ 2-Methyl-3-acetoacetyl-CoA + H+ + NADH  (cytosol)
   Genes: YP_001083579.1 or YP_001084291.1 or YP_001085179.1
   Rhea 13281, 13282; KEGG R04203; MetaNetX MNXR100550

5. 2-Methylacetyl-CoA thiolase (MACCOAT), EC 2.3.1.16, 2.3.1.9
   2-Methyl-3-acetoacetyl-CoA + CoA → Acetyl-CoA + Propanoyl-CoA  (cytosol)
   Genes: YP_001083375.1
   Rhea 30719, 30720; KEGG R00927; MetaNetX MNXR95195

6. Acetyl-CoA C-acetyltransferase (ACACT1r), EC 2.3.1.9
   2 Acetyl-CoA ⇌ Acetoacetyl-CoA + CoA  (cytosol)
   Genes: YP_001084758.1 or YP_001085850.1 or YP_001085860.1
   Rhea 21036, 21037; KEGG R00238; MetaNetX MNXR95194

7. 3-oxoacid CoA-transferase (Succinyl-CoA: acetoacetate) (OCOAT1), EC 2.8.3.5
   Acetoacetate + Succinyl-CoA ⇌ Acetoacetyl-CoA + Succinate  (cytosol)
   Genes: YP_001084760.1 and YP_001084761.1
   Rhea 25480, 25481; KEGG R00410; MetaNetX MNXR102148

8. Propionyl-CoA carboxylase (PPCOAC), EC 6.4.1.3
   ATP + Bicarbonate + Propanoyl-CoA → ADP + H+ + (S)-Methylmalonyl-CoA + Phosphate  (cytosol)
   Genes: YP_001086011.1
   Rhea 23720, 23721; KEGG R01859; MetaNetX MNXR103100

9. Isoleucine transaminase (ILETA), EC 2.6.1.42
   2-Oxoglutarate + L-Isoleucine ⇌ (S)-3-Methyl-2-oxopentanoate + L-Glutamate  (cytosol)
   Genes: YP_001085912.2
   Rhea 24801, 24802; KEGG R02199; MetaNetX MNXR96228

10. Leucine transaminase (LEUTA), EC 2.6.1.42, 2.6.1.6, 2.6.1.67
   2-Oxoglutarate + L-Leucine ⇌ 4-Methyl-2-oxopentanoate + L-Glutamate  (cytosol)
   Genes: YP_001085912.2
   Rhea 18321, 18322; KEGG R01090; MetaNetX MNXR96229

11. Valine transaminase (VALTA), EC 2.6.1.42, 2.6.1.6
   2-Oxoglutarate + L-Valine ⇌ 3-Methyl-2-oxobutanoate + L-Glutamate  (cytosol)
   Genes: YP_001086008.1
   Rhea 24813, 24814; KEGG R01214; MetaNetX MNXR96230

12. 3-Methylbutanoyl-CoA:(acceptor) 2,3-oxidoreductase (MBCOAi), EC 1.3.8.4, 1.3.8.7, 1.3.99.10
   FAD + Isovaleryl-CoA ⇌ 3-Methylbut-2-enoyl-CoA + FADH2 + 2 H+  (cytosol)
   Genes: YP_001083202.1 or YP_001086010.1
   Rhea 12276, 12277; KEGG R04095; MetaNetX MNXR95318

13. Methylcrotonoyl-CoA carboxylase (MCCC), EC 6.4.1.4
   3-Methylbut-2-enoyl-CoA + ATP + Bicarbonate → 3-Methylglutaconyl-CoA + ADP + H+ + Phosphate  (cytosol)
   Genes: YP_001084405.1
   KEGG R04138; MetaNetX MNXR101411

14. Methylglutaconyl-CoA hydratase (MGCH), EC 4.2.1.18
   3-Methylglutaconyl-CoA + H2O ⇌ Hydroxymethylglutaryl CoA  (cytosol)
   KEGG R02085; MetaNetX MNXR101513

15. 3-Hydroxy-2-methylpropanoate:NAD+ oxidoreductase (R05066)
   (S)-3-Hydroxyisobutyrate + NAD+ → (S)-Methylmalonate semialdehyde + NADH + 2 H+  (cytosol)
   Genes: YP_001083192.1
   KEGG R05066

Genes: YP_001084758.1, YP_001085850.1, YP_001085860.1, YP_001083195.1, YP_001083196.1, YP_001083628.1, YP_001083975.1, YP_001084143.1, YP_001084371.1, YP_001084372.1, YP_001084404.1, YP_001084597.1, YP_001085567.1, YP_001086009.1, YP_001083579.1, YP_001084291.1, YP_001085179.1, YP_001085912.2, YP_001083375.1, YP_001083202.1, YP_001086010.1, YP_001084405.1, YP_001084760.1, YP_001084761.1, YP_001086011.1, YP_001086008.1, YP_001083192.1